Reaction: 15-methyl-3-hydroxy-hexa-decanoyl-ACP = 15-methyl-trans-hexa-dec-2-enoyl-ACP + H2O
Not balanced or not checked.

The same reaction in each source database:
- BiGG: H2O H2O + 15-methyl-trans-hexa-dec-2-enoyl-ACP = 15-methyl-3-hydroxy-hexa-decanoyl-ACP

Names: 15-methyl-3-hydroxy-hexa-decanoyl-ACP hydro-lyase

Source identifiers: BiGG 15M3HEXDA
MetaNetX MNXR153818
